MNXR153338: reaction in the MetaNetX namespace

Reaction: orotate (MNXM235) + menaquinol-6 (MNXM7517) = (S)-dihydroorotate (MNXM252) + Menaquinone 6 (MNXM727390)
Not balanced or not checked.
Compounds:
- orotate (MNXM235; chebi:30839), C5H3N2O4, charge -1, SMILES O=C1C=C(C(=O)[O-])NC(=O)N1
- menaquinol-6 (MNXM7517; chebi:84536), C41H58O2, charge 0, SMILES CC(C)=CCC/C(C)=C/CC/C(C)=C/CC/C(C)=C/CC/C(C)=C/CC/C(C)=C/CC1=C(C)C(O)=C2C=CC=CC2=C1O
- (S)-dihydroorotate (MNXM252; chebi:30864), C5H5N2O4, charge -1, SMILES O=C1C[C@@H](C(=O)[O-])NC(=O)N1
- Menaquinone 6 (MNXM727390; biggM:mqn6)
EC numbers: 1.3.3.1 (Transferred entry: 1.3.98.1)

The same reaction in each source database:
- BiGG DHORD3: Orotate C5H3N2O4 + Menaquinol 6 = (S)-Dihydroorotate + Menaquinone 6
